Organism: Clostridium perfringens (strain ATCC 13124 / DSM 756 / JCM 1290 / NCIMB 6125 / NCTC 8237 / Type A)

Member: Phosphate acyltransferase, gene plsX (CPF_1974), UniProt Q0TPN3, EC 2.3.1.274
  a fatty acyl-[ACP] + phosphate = an acyl phosphate + holo-[ACP] [RHEA:42292]
  Location: Cytoplasm
  Function: Catalyzes the reversible formation of acyl-phosphate (acyl-PO(4)) from acyl-[acyl-carrier-protein] (acyl-ACP). This enzyme utilizes acyl-ACP as fatty acyl donor, but not acyl-CoA.
  Evidence for the pathway: by sequence model

Pathway: phospholipid metabolism (lipid metabolism) in Clostridium perfringens (strain ATCC 13124 / DSM 756 / JCM 1290 / NCIMB 6125 / NCTC 8237 / Type A).
